Possible Homo sapiens genes, matched automatically to the figure's text: COLEC12, MPO, TLR4, C3, IL18

Caption: The potential mechanisms of inflammation by COLEC12 mediated through TLR4 in osteosarcoma. COLEC12 could reduce TLR4 expression, weaken NF‐κB and C3 signaling pathway to release inflammatory factors downstream, restrain immune defense to tumor cells, inhibit apoptosis of tumor cells, and cut down lives of mouses
Paper: COLEC12 regulates apoptosis of osteosarcoma through Toll‐like receptor 4–activated inflammation. Guang‐Zhang Li, et al. J Clin Lab Anal. 2020 Nov;34(11):e23469. PMC7676208, F7
Pathway figure: Potential mechanisms of inflammation by COLEC12 mediated through TLR4 in osteosarcoma
